BioModels BIOMD0000000695: FelixGarza2017 - Blue Light Treatment of Psoriasis (simplified)

Publication: PMID 28184200, doi:10.3389/fphys.2017.00028
Annotated as: EFO:0000676, GO:0009637

FelixGarza2017 - Blue Light Treatment of Psoriasis (simplified)
This model is described in the article:
A Dynamic Model for Prediction of Psoriasis Management by Blue Light Irradiation.
Félix Garza ZC, Liebmann J, Born M, Hilbers PA, van Riel NA.
Front Physiol 2017; 8: 28
Abstract:
Clinical investigations prove that blue light irradiation reduces the severity of psoriasis vulgaris. Nevertheless, the mechanisms involved in the management of this condition remain poorly defined. Despite the encouraging results of the clinical studies, no clear guidelines are specified in the literature for the irradiation scheme regime of blue light-based therapy for psoriasis. We investigated the underlying mechanism of blue light irradiation of psoriatic skin, and tested the hypothesis that regulation of proliferation is a key process. We implemented a mechanistic model of cellular epidermal dynamics to analyze whether a temporary decrease of keratinocytes hyper-proliferation can explain the outcome of phototherapy with blue light. Our results suggest that the main effect of blue light on keratinocytes impacts the proliferative cells. They show that the decrease in the keratinocytes proliferative capacity is sufficient to induce a transient decrease in the severity of psoriasis. To study the impact of the therapeutic regime on the efficacy of psoriasis treatment, we performed simulations for different combinations of the treatment parameters, i.e., length of treatment, fluence (also referred to as dose), and intensity. These simulations indicate that high efficacy is achieved by regimes with long duration and high fluence levels, regardless of the chosen intensity. Our modeling approach constitutes a framework for testing diverse hypotheses on the underlying mechanism of blue light-based phototherapy, and for designing effective strategies for the treatment of psoriasis.

Compartments: Healthy (size 1); Psoriatic (size 1)

Species
- Stem Cells [Healthy]: symbol xFinal_1; initial 362; BTO:0000667; CL:0000034
- Transit Amplifying Cells [Healthy]: symbol xFinal_2; initial 77; BTO:0000667
- Growth Arrested Cells [Healthy]: symbol xFinal_3; initial 61; BTO:0000667; GO:0007050
- Spinous cells [Healthy]: symbol xFinal_4; initial 238; BTO:0000667
- Granular Cells [Healthy]: symbol xFinal_5; initial 119; BTO:0000667; CL:0002189
- Corneocytes [Healthy]: symbol xFinal_6; initial 185; BTO:0000667; BTO:0001943
- Stem Cells [Psoriatic]: symbol xFinal_7; initial 6459; BTO:0000667; CL:0000034
- Transit Amplifying Cells [Psoriatic]: symbol xFinal_8; initial 32098; BTO:0000667
- Growth Arrested Cells [Psoriatic]: symbol xFinal_9; initial 20536; BTO:0000667; GO:0007050
- Spinous cells [Psoriatic]: symbol xFinal_10; initial 79788; BTO:0000667
- Granular Cells [Psoriatic]: symbol xFinal_11; initial 0; BTO:0000667; CL:0002189
- Corneocytes [Psoriatic]: symbol xFinal_12; initial 77633; BTO:0000667; BTO:0001943

Reactions
1. R_001: Spinous cells [Psoriatic] => Corneocytes [Psoriatic]
   rate = Psoriatic * Function_for_R_1(compartmentOne, k4, rhoTr, xFinal_10)
2. R_002: Corneocytes [Psoriatic] => (nothing)
   rate = Psoriatic * Function_for_R_2(alpha, apopFBL, compartmentOne, rhoDe, xFinal_12)
3. R_003: Growth Arrested Cells [Psoriatic] => Spinous cells [Psoriatic]
   rate = Psoriatic * Function_for_R_3(compartmentOne, k3, rhoTr, xFinal_9)
4. R_004: Spinous cells [Psoriatic] => (nothing)
   rate = Psoriatic * Function_for_R_4(AId, apopFBL, compartmentOne, k4, rhoTr, xFinal_10)
5. R_005: Transit Amplifying Cells [Psoriatic] => 2 Growth Arrested Cells [Psoriatic]
   rate = Psoriatic * Function_for_R_5(compartmentOne, k2s, rhoTA, xFinal_8)
6. R_006: Transit Amplifying Cells [Psoriatic] => Transit Amplifying Cells [Psoriatic] + Growth Arrested Cells [Psoriatic]
   rate = Psoriatic * Function_for_R_6(compartmentOne, k2a, rhoTA, xFinal_8)
7. R_007: Growth Arrested Cells [Psoriatic] => (nothing)
   rate = Psoriatic * Function_for_R_7(AId, apopFBL, compartmentOne, k3, rhoTr, xFinal_9)
8. R_008: Growth Arrested Cells [Psoriatic] => Transit Amplifying Cells [Psoriatic]
   rate = Psoriatic * Function_for_R_8(compartmentOne, km2, xFinal_9)
9. R_009: Stem Cells [Psoriatic] => 2 Transit Amplifying Cells [Psoriatic]
   rate = Psoriatic * Function_for_R_9(compartmentOne, k1sh, rhoSC, xFinal_7)
10. R_010: Stem Cells [Psoriatic] => Stem Cells [Psoriatic] + Transit Amplifying Cells [Psoriatic]
   rate = Psoriatic * Function_for_R_10(compartmentOne, k1ah, rhoSC, xFinal_7)
11. R_011: Transit Amplifying Cells [Psoriatic] => 2 Transit Amplifying Cells [Psoriatic]
   rate = Psoriatic * Function_for_R_11(aProl, bProl, compartmentOne, doseBL, gamma2, rhoTA, xFinal_8)
12. R_012: Transit Amplifying Cells [Psoriatic] => (nothing)
   rate = Psoriatic * Function_for_R_12(AId, apopFBL, compartmentOne, k2s, rhoTA, xFinal_8)
13. R_013: Transit Amplifying Cells [Psoriatic] => Stem Cells [Psoriatic]
   rate = Psoriatic * Function_for_R_13(compartmentOne, km1, xFinal_8)
14. R_014: Stem Cells [Psoriatic] => 2 Stem Cells [Psoriatic]
   rate = Psoriatic * Function_for_R_14(aProl, bProl, compartmentOne, doseBL, gamma1h, rhoSC, xFinal_7)
15. R_015: Corneocytes [Healthy] + Stem Cells [Psoriatic] => Corneocytes [Healthy]
   rate = Function_for_R_15(Pscmax, aProl, bProl, compartmentOne, doseBL, gamma1h, lambda, rhoSC, xFinal_6, xFinal_7)
16. R_016: Stem Cells [Psoriatic] => (nothing)
   rate = Psoriatic * Function_for_R_16(AId, Ka, Kp, Pscmax, aProl, apopFBL, bProl, compartmentOne, doseBL, gamma1h, k1sh, lambda, rhoSC, xFinal_7)
17. R_017: Granular Cells [Healthy] => Corneocytes [Healthy]
   rate = compartmentOne * Function_for_R_17(compartmentOne, k5, xFinal_5)
18. R_018: Corneocytes [Healthy] => (nothing)
   rate = compartmentOne * Function_for_R_18(alpha, apopFBL, compartmentOne, xFinal_6)
19. R_019: Spinous cells [Healthy] => Granular Cells [Healthy]
   rate = compartmentOne * Function_for_R_19(compartmentOne, k4, xFinal_4)
20. R_020: Granular Cells [Healthy] => (nothing)
   rate = compartmentOne * Function_for_R_20(AIh, apopFBL, compartmentOne, k5, xFinal_5)
21. R_021: Growth Arrested Cells [Healthy] => Spinous cells [Healthy]
   rate = compartmentOne * Function_for_R_21(compartmentOne, k3, xFinal_3)
22. R_022: Spinous cells [Healthy] => (nothing)
   rate = compartmentOne * Function_for_R_22(AIh, apopFBL, compartmentOne, k4, xFinal_4)
23. R_023: Transit Amplifying Cells [Healthy] => 2 Growth Arrested Cells [Healthy]
   rate = compartmentOne * Function_for_R_23(compartmentOne, k2s, xFinal_2)
24. R_024: Transit Amplifying Cells [Healthy] => Transit Amplifying Cells [Healthy] + Growth Arrested Cells [Healthy]
   rate = compartmentOne * Function_for_R_24(compartmentOne, k2a, xFinal_2)
25. R_025: Growth Arrested Cells [Healthy] => (nothing)
   rate = compartmentOne * Function_for_R_25(AIh, apopFBL, compartmentOne, k3, xFinal_3)
26. R_026: Growth Arrested Cells [Healthy] => Transit Amplifying Cells [Healthy]
   rate = compartmentOne * Function_for_R_26(compartmentOne, km2, xFinal_3)
27. R_027: Stem Cells [Healthy] + Transit Amplifying Cells [Healthy] + Transit Amplifying Cells [Psoriatic] => Stem Cells [Healthy] + 3 Transit Amplifying Cells [Healthy] + Transit Amplifying Cells [Psoriatic]
   rate = Function_for_R_27(Ptah, compartmentOne, k1sh, n, omega, xFinal_1, xFinal_2, xFinal_8)
28. R_028: Stem Cells [Healthy] + Transit Amplifying Cells [Healthy] + Transit Amplifying Cells [Psoriatic] => Stem Cells [Healthy] + 2 Transit Amplifying Cells [Healthy] + Transit Amplifying Cells [Psoriatic]
   rate = Function_for_R_28(Ptah, compartmentOne, k1ah, n, omega, xFinal_1, xFinal_2, xFinal_8)
29. R_029: Transit Amplifying Cells [Healthy] => 2 Transit Amplifying Cells [Healthy]
   rate = compartmentOne * Function_for_R_29(aProl, bProl, compartmentOne, doseBL, gamma2, xFinal_2)
30. R_030: Transit Amplifying Cells [Healthy] => (nothing)
   rate = compartmentOne * Function_for_R_30(AIh, apopFBL, compartmentOne, k2s, xFinal_2)
31. R_031: Transit Amplifying Cells [Healthy] => Stem Cells [Healthy]
   rate = compartmentOne * Function_for_R_31(compartmentOne, km1, xFinal_2)
32. R_032: Stem Cells [Healthy] + Transit Amplifying Cells [Healthy] + Transit Amplifying Cells [Psoriatic] => 2 Stem Cells [Healthy] + Transit Amplifying Cells [Healthy] + Transit Amplifying Cells [Psoriatic]
   rate = Function_for_R_32(Ptah, aProl, bProl, compartmentOne, doseBL, gamma1h, n, omega, xFinal_1, xFinal_2, xFinal_8)
33. R_033: Stem Cells [Healthy] + Transit Amplifying Cells [Healthy] + Transit Amplifying Cells [Psoriatic] => Transit Amplifying Cells [Healthy] + Transit Amplifying Cells [Psoriatic]
   rate = Function_for_R_33(Pscmax, Ptah, aProl, bProl, compartmentOne, doseBL, gamma1h, k1sh, n, omega, xFinal_1, xFinal_2, xFinal_8)
34. R_034: Stem Cells [Healthy] + Transit Amplifying Cells [Healthy] + Stem Cells [Psoriatic] + Transit Amplifying Cells [Psoriatic] => Transit Amplifying Cells [Healthy] + Stem Cells [Psoriatic] + Transit Amplifying Cells [Psoriatic]
   rate = Function_for_R_34(Pscmax, Ptah, aProl, bProl, compartmentOne, doseBL, gamma1h, lambda, n, omega, xFinal_1, xFinal_2, xFinal_7, xFinal_8)
35. R_035: Stem Cells [Healthy] => (nothing)
   rate = compartmentOne * Function_for_R_35(AIh, apopFBL, compartmentOne, k1sh, xFinal_1)

Rules and equations
- Ka = 3^(1 / 2) * Psch / 10

Functions
- Function_for_R_7(AId, apopFBL, compartmentOne, k3, rhoTr, xFinal_9) = (AId * k3 * xFinal_9 * rhoTr / (1 - AId) + apopFBL * xFinal_9) / compartmentOne
- Function_for_R_6(compartmentOne, k2a, rhoTA, xFinal_8) = k2a * rhoTA * xFinal_8 / compartmentOne
- Function_for_R_10(compartmentOne, k1ah, rhoSC, xFinal_7) = k1ah * rhoSC * xFinal_7 / compartmentOne
- Function_for_R_3(compartmentOne, k3, rhoTr, xFinal_9) = k3 * rhoTr * xFinal_9 / compartmentOne
- Function_for_R_1(compartmentOne, k4, rhoTr, xFinal_10) = k4 * rhoTr * xFinal_10 / compartmentOne
- Function_for_R_2(alpha, apopFBL, compartmentOne, rhoDe, xFinal_12) = (alpha * rhoDe * xFinal_12 + apopFBL * xFinal_12) / compartmentOne
- Function_for_R_5(compartmentOne, k2s, rhoTA, xFinal_8) = k2s * rhoTA * xFinal_8 / compartmentOne
- Function_for_R_4(AId, apopFBL, compartmentOne, k4, rhoTr, xFinal_10) = (AId * k4 * xFinal_10 * rhoTr / (1 - AId) + apopFBL * xFinal_10) / compartmentOne
- Function_for_R_12(AId, apopFBL, compartmentOne, k2s, rhoTA, xFinal_8) = (AId * k2s * xFinal_8 * rhoTA / (1 - AId) + apopFBL * xFinal_8) / compartmentOne
- Function_for_R_14(aProl, bProl, compartmentOne, doseBL, gamma1h, rhoSC, xFinal_7) = aProl * gamma1h * rhoSC * exp(bProl * doseBL) * xFinal_7 / compartmentOne
- Function_for_R_13(compartmentOne, km1, xFinal_8) = km1 * xFinal_8 / compartmentOne
- Function_for_R_19(compartmentOne, k4, xFinal_4) = k4 * xFinal_4 / compartmentOne
- Function_for_R_8(compartmentOne, km2, xFinal_9) = km2 * xFinal_9 / compartmentOne
- Function_for_R_9(compartmentOne, k1sh, rhoSC, xFinal_7) = k1sh * rhoSC * xFinal_7 / compartmentOne
- Function_for_R_11(aProl, bProl, compartmentOne, doseBL, gamma2, rhoTA, xFinal_8) = aProl * aProl * gamma2 * rhoTA * exp(bProl * doseBL) * exp(bProl * doseBL) * xFinal_8 / compartmentOne
- Function_for_R_17(compartmentOne, k5, xFinal_5) = k5 * xFinal_5 / compartmentOne
- Function_for_R_22(AIh, apopFBL, compartmentOne, k4, xFinal_4) = (k4 * xFinal_4 * AIh / (1 - AIh) + apopFBL * xFinal_4) / compartmentOne
- Function_for_R_15(Pscmax, aProl, bProl, compartmentOne, doseBL, gamma1h, lambda, rhoSC, xFinal_6, xFinal_7) = aProl * gamma1h * rhoSC * exp(bProl * doseBL) * xFinal_7 * xFinal_6 / (lambda * Pscmax) / compartmentOne
- Function_for_R_16(AId, Ka, Kp, Pscmax, aProl, apopFBL, bProl, compartmentOne, doseBL, gamma1h, k1sh, lambda, rhoSC, xFinal_7) = (aProl * gamma1h * rhoSC * exp(bProl * doseBL) * xFinal_7 * xFinal_7 / (lambda * Pscmax) + AId * k1sh * xFinal_7 * rhoSC / (1 - AId) + apopFBL * xFinal_7 + Kp * 1 / (Ka^2 + xFinal_7^2) * xFinal_7^2) / compartmentOne
- Function_for_R_18(alpha, apopFBL, compartmentOne, xFinal_6) = (alpha * xFinal_6 + apopFBL * xFinal_6) / compartmentOne
- Function_for_R_26(compartmentOne, km2, xFinal_3) = km2 * xFinal_3 / compartmentOne
- Function_for_R_27(Ptah, compartmentOne, k1sh, n, omega, xFinal_1, xFinal_2, xFinal_8) = omega * xFinal_1 * k1sh / (1 + (omega - 1) * ((xFinal_2 + xFinal_8) / Ptah)^n) / compartmentOne
- Function_for_R_20(AIh, apopFBL, compartmentOne, k5, xFinal_5) = (k5 * xFinal_5 * AIh / (1 - AIh) + apopFBL * xFinal_5) / compartmentOne
- Function_for_R_21(compartmentOne, k3, xFinal_3) = k3 * xFinal_3 / compartmentOne
- Function_for_R_23(compartmentOne, k2s, xFinal_2) = k2s * xFinal_2 / compartmentOne
- Function_for_R_24(compartmentOne, k2a, xFinal_2) = k2a * xFinal_2 / compartmentOne
- Function_for_R_25(AIh, apopFBL, compartmentOne, k3, xFinal_3) = (k3 * xFinal_3 * AIh / (1 - AIh) + apopFBL * xFinal_3) / compartmentOne
- Function_for_R_32(Ptah, aProl, bProl, compartmentOne, doseBL, gamma1h, n, omega, xFinal_1, xFinal_2, xFinal_8) = aProl * gamma1h * exp(bProl * doseBL) * xFinal_1 * omega / (1 + (omega - 1) * ((xFinal_2 + xFinal_8) / Ptah)^n) / compartmentOne
- Function_for_R_35(AIh, apopFBL, compartmentOne, k1sh, xFinal_1) = (k1sh * xFinal_1 * AIh / (1 - AIh) + apopFBL * xFinal_1) / compartmentOne
- Function_for_R_28(Ptah, compartmentOne, k1ah, n, omega, xFinal_1, xFinal_2, xFinal_8) = omega * xFinal_1 * k1ah / (1 + (omega - 1) * ((xFinal_2 + xFinal_8) / Ptah)^n) / compartmentOne
- Function_for_R_29(aProl, bProl, compartmentOne, doseBL, gamma2, xFinal_2) = aProl * gamma2 * exp(bProl * doseBL) * xFinal_2 / compartmentOne
- Function_for_R_30(AIh, apopFBL, compartmentOne, k2s, xFinal_2) = (k2s * xFinal_2 * AIh / (1 - AIh) + apopFBL * xFinal_2) / compartmentOne
- Function_for_R_31(compartmentOne, km1, xFinal_2) = km1 * xFinal_2 / compartmentOne
- Function_for_R_33(Pscmax, Ptah, aProl, bProl, compartmentOne, doseBL, gamma1h, k1sh, n, omega, xFinal_1, xFinal_2, xFinal_8) = (gamma1h * aProl * exp(bProl * doseBL) * xFinal_1 * omega * xFinal_1 / (1 + (omega - 1) * ((xFinal_2 + xFinal_8) / Ptah)^n) / Pscmax + k1sh * xFinal_1 * omega / (1 + (omega - 1) * ((xFinal_2 + xFinal_8) / Ptah)^n)) / compartmentOne
- Function_for_R_34(Pscmax, Ptah, aProl, bProl, compartmentOne, doseBL, gamma1h, lambda, n, omega, xFinal_1, xFinal_2, xFinal_7, xFinal_8) = gamma1h * aProl * exp(bProl * doseBL) * xFinal_1 * omega * xFinal_7 / (1 + (omega - 1) * ((xFinal_2 + xFinal_8) / Ptah)^n) / lambda / Pscmax / compartmentOne

Parameters
AId = 0.00035; AIh = 0.0012; alpha = 0.0714; alphaps = 0.2856; apopFBL = 0; aProl = 1; beta1h (beta1) = 1.97036e-06; beta2 = 2.07849e-05; beta3 = 0.000259511; beta4 = 6.68002e-05; beta5 = 0.00013336; betaps1 = 2.2968e-06
betaps2 = 2.42285e-05; betaps3 = 0.000378132; betaps4 = 9.73341e-05; bProl = -0.003404; doseBL = 52.11; gamma1h = 0.0033; gamma1ps = 0.0132; gamma2 = 0.014; gamma2ps = 0.0468977; k1ah = 0.0131; k1sh = 0.00164; k2a = 0.138
k2s = 0.0173; k3 = 0.216; k4 = 0.0556; k5 = 0.111; km1 = 1e-06; km2 = 1e-06; kmps1 = 1e-06; kmps2 = 1e-06; Kp = 6; kps1a = 0.0524; kps1s = 0.00656; kps2a = 0.552
kps2s = 0.0692; kps3 = 1.08; kps4 = 0.278; lambda = 3.5; LPSI0 = 5.34; n = 3; omega = 100; Psch = 2267.68; Pscmax = 4500; Ptah = 11184.8; rhoDe = 4; rhoSC = 4
rhoTA = 4; rhoTr = 5; skinType = 0.579; therI = 84; thetaBLprol = 0.837459; Treatment_Duration = 1

Initial assignments
- alphaps = rhoDe * alpha
- beta1h = AIh * k1sh / (1 - AIh)
- beta2 = AIh * k2s / (1 - AIh)
- beta3 = AIh * k3 / (1 - AIh)
- beta4 = AIh * k4 / (1 - AIh)
- beta5 = AIh * k5 / (1 - AIh)
- betaps1 = AId * k1sh * rhoSC / (1 - AId)
- betaps2 = AId * kps2s / (1 - AId)
- betaps3 = AId * kps3 / (1 - AId)
- betaps4 = AId * kps4 / (1 - AId)
- doseBL = 90 * skinType
- gamma1ps = rhoSC * gamma1h
- gamma2ps = rhoTA * gamma2 * thetaBLprol
- kmps1 = km1
- kmps2 = km2
- kps1a = rhoSC * k1ah
- kps1s = rhoSC * k1sh
- kps2a = rhoTA * k2a
- kps2s = rhoTA * k2s
- kps3 = rhoTr * k3
- kps4 = rhoTr * k4
- Psch = Pscmax * (1 - 1 / gamma1h * (k1sh + beta1h - km1 * (k1ah + k1sh * 2) / (km1 + k2s + beta2 - gamma2 - km2 * (k2a + 2 * k2s) / (km2 + k3 + beta3))))
- Ptah = (k1ah + 2 * k1sh) / (km1 + k2s + beta2 - gamma2 - km2 * (k2a + 2 * k2s) / (km2 + k3 + beta3)) * Psch
- thetaBLprol = aProl * exp(bProl * doseBL)

Events
- Treatment Break after 28 days: when time > 28 and time < 84 and time - floor(time / (7 / 3)) * 7 / 3 > Treatment_Duration, set doseBL = 0 * 90 * skinType
- Treatment Start after 28 days: when time > 28 and time < 84 and time - floor(time / (7 / 3)) * 7 / 3 < Treatment_Duration, set doseBL = 90 * skinType
- Treatment Stopped on Day 84: when time > 84, set doseBL = 0